Zinc finger protein GLI1 (GLI1, UniProt P08151)

Organism: Homo sapiens

Reactions it takes part in:
Smoothened homolog (SMO) + Glycogen synthase kinase-3 beta (GSK3B) + PKA complex => Zinc finger protein GLI1 + Zinc finger protein GLI2 + Transcriptional activator GLI3
Suppressor of fused homolog (SUFU) + DYRK1A+DYRK1B complex => Zinc finger protein GLI1

Function:
Acts as a transcriptional activator (PubMed:19706761, PubMed:10806483, PubMed:19878745, PubMed:24311597, PubMed:24217340). Binds to the DNA consensus sequence 5'-GACCACCCA-3' (PubMed:2105456, PubMed:8378770, PubMed:24217340). May regulate the transcription of specific genes during normal development (PubMed:19706761). May play a role in craniofacial development and digital development, as well as development of the central nervous system and gastrointestinal tract. Mediates SHH signaling (PubMed:19706761). Plays a role in cell proliferation and differentiation via its role in SHH signaling (Probable).